AMP biosynthesis via de novo pathway in Streptococcus pyogenes serotype M18 (strain MGAS8232)

Class: Purine metabolism

Sub-pathway: AMP from IMP
Step 1 of 2: Adenylosuccinate synthetase, gene purA (spyM18_0156), UniProt Q8P2U1, EC 6.3.4.4
  IMP + L-aspartate + GTP = N(6)-(1,2-dicarboxyethyl)-AMP + GDP + phosphate + 2 H(+) [RHEA:15753]
  Cofactors: Mg(2+)
  Location: Cytoplasm
  Evidence for the pathway: by sequence model
